Curated chemical-gene interactions, Comparative Toxicogenomics Database
Organism: Rattus norvegicus

The compound results in increased expression of mRNA:
- C3, Ccl2, Cd14, Cd44, Cdkn1a, Cp, Ednrb, Eprs1, F3, Fcgr2b, Gadd45a, Gadd45b, Gadd45g, Hmox1, Icam1, Il1b, Il6, Myc, Nbn, Plagl1, Plat, Plaur, Ppp1r15a, Rassf1, S100a8, S100a9, Sele, Serpine1, Sesn1, Spon1, Tfpi2, Thbd, Thbs1, Timp1, Tpd52l1, Vcam1 (PMID 20624997)
- Casp3, Casp8, Cat, Ccnd1, Cdk2, Gpx1, Nptx1 (PMID 18255150)
- Crh, Nts, Vip (PMID 1850078)
- Cxcl1, Fos, Odc1 (PMID 3119359)
- C1qb, Clu (PMID 7870303)

The compound results in decreased expression of mRNA:
- Aif1, Ak1, Apln, Cdkn3, Esm1, Gas7, Inha, Tuba1b, Tuba4a, Tubb4b, Tubb5, Tubg1 (PMID 20624997)
- Capn1, Gsk3b (PMID 18255150)
- Ace2 (PMID 32808185)
- Drd3 (PMID 7878047)
- Hal (PMID 32741898)

The compound results in increased expression of protein:
- Cdk5, Pawr (PMID 12941380)
- Clu (PMID 7870303)
- Nos1 (PMID 7537689)
- Tnni3 (PMID 20624997)
- Vip (PMID 8837219)

The compound affects the localization of protein:
- Abcb11, Abcc3 (PMID 12702492)
- Lrp2 (PMID 25588984)

The compound results in decreased transport of protein:
- Avp (PMID 2453250)
- Bdnf (PMID 21310905)
- Serpina6 (PMID 16700006)

The compound results in decreased activity of protein:
- Ace (PMID 17135773)
- Ahr (PMID 16611024)

The compound results in decreased expression of protein:
- Ace (PMID 17652827)
- Crh (PMID 2453250)

The compound results in increased activity of protein:
- Casp3 (PMID 12941380)

The compound results in increased cleavage of protein:
- Casp3 (PMID 20624997)

The compound affects the expression of protein:
- Fgf2 (PMID 7714246)

The compound affects the expression of mRNA:
- Hmox1 (PMID 22954530)

The compound results in increased secretion of protein:
- Pomc (PMID 2453250)

The compound affects the phosphorylation of protein:
- Tbc1d4 (PMID 18063688)

Interactions in context:
- [the compound co-treated with JTE 013] inhibits the reaction [Taurolithocholic Acid results in decreased activity of ABCC2 protein] (PMID 31300867)
- Carvedilol inhibits the reaction [the compound results in decreased activity of ACE protein] (PMID 18992766)
- Quercetin inhibits the reaction [the compound results in decreased activity of ACE protein] (PMID 18980205)
- Resveratrol inhibits the reaction [the compound results in decreased activity of ACE protein] (PMID 17135773)
- Rivastigmine inhibits the reaction [the compound results in decreased expression of ACE protein] (PMID 17652827)
- the compound inhibits the reaction [Dimethylnitrosamine results in increased expression of ACTA2 protein] (PMID 14726149)
- the compound inhibits the reaction [Ethanol results in increased expression of ACTA2 protein] (PMID 22446813)
- the compound inhibits the reaction [Carbon Tetrachloride results in increased expression of ALB protein] (PMID 23146695)
- the compound promotes the reaction [Uric Acid results in increased expression of ARG1 protein] (PMID 33894285)
- the compound inhibits the reaction [Ethanol results in increased expression of BCL2 mRNA] (PMID 22446813)
- [Diethylnitrosamine co-treated with the compound] results in decreased expression of BCL2L1 protein (PMID 11749691)
- the compound inhibits the reaction [Uric Acid results in increased expression of and results in increased cleavage of CASP1 protein] (PMID 37555854)
- alsterpaullone inhibits the reaction [the compound results in increased activity of CASP3 protein] (PMID 20300959)
- alvocidib inhibits the reaction [the compound results in increased activity of CASP3 protein] (PMID 12941380)
- Lithium inhibits the reaction [the compound results in increased activity of CASP3 protein] (PMID 15005753)
- N-(4-methoxybenzyl)-N'-(5-nitro-1,3-thiazol-2-yl)urea inhibits the reaction [the compound results in increased activity of CASP3 protein] (PMID 20300959)
- SB 216763 inhibits the reaction [the compound results in increased activity of CASP3 protein] (PMID 20300959)
- alvocidib inhibits the reaction [the compound results in increased expression of CDK5 protein] (PMID 12941380)
- the compound inhibits the reaction [Tetrachlorodibenzodioxin results in increased expression of CYP1A1 mRNA] (PMID 16611024)
- the compound results in increased expression of and affects the localization of FOS protein (PMID 7537689)
- the compound inhibits the reaction [DDT results in increased degradation of GJA1 protein modified form] (PMID 8824497)
- the compound inhibits the reaction [Hexachlorocyclohexane results in increased degradation of GJA1 protein modified form] (PMID 8824497)
- [the compound co-treated with Uric Acid] results in increased expression of IL10 protein (PMID 33894285)
- the compound inhibits the reaction [Uric Acid results in increased expression of IL18 protein] (PMID 37555854)
- the compound inhibits the reaction [Uric Acid results in increased expression of IL1B protein] (PMID 33894285, 37555854)
- the compound inhibits the reaction [Ethanol results in increased expression of IL6 protein] (PMID 22446813)
- the compound inhibits the reaction [apigenin-6-C-(2''-O-rhamnopyranosyl)-fucopyranoside promotes the reaction [Glucose results in increased secretion of INS1 protein]] (PMID 19070612)
- the compound promotes the reaction [Uric Acid results in increased phosphorylation of JAK2 protein] (PMID 33894285)
- 3,9-bis((ethylthio)methyl)-K-252a inhibits the reaction [the compound results in increased phosphorylation of JUN protein] (PMID 16478524)
- the compound results in increased expression of and results in increased phosphorylation of JUN protein (PMID 16478524)
- the compound inhibits the reaction [Ethanol results in increased activity of MPO protein] (PMID 22446813)
- the compound inhibits the reaction [Uric Acid results in decreased expression of NFKBIA protein] (PMID 33894285)
- the compound inhibits the reaction [Uric Acid results in increased expression of NLRP3 protein] (PMID 37555854)
- the compound inhibits the reaction [Carbon Tetrachloride results in increased expression of NOS2 mRNA] (PMID 23146695)
- the compound inhibits the reaction [Uric Acid results in increased expression of NOS2 protein] (PMID 33894285)
- alvocidib inhibits the reaction [the compound results in increased expression of PAWR protein] (PMID 12941380)
- the compound inhibits the reaction [Uric Acid results in increased expression of PYCARD protein] (PMID 37555854)
- the compound inhibits the reaction [Uric Acid results in increased phosphorylation of RELA protein] (PMID 33894285)
- the compound inhibits the reaction [SCT results in increased susceptibility to Ursodeoxycholic Acid] (PMID 22194894)
- the compound inhibits the reaction [SCT results in increased susceptibility to Ursodeoxycholic Acid analog] (PMID 22194894)
- the compound inhibits the reaction [Ursodeoxycholic Acid analog results in increased activity of SCT] (PMID 22194894)
- the compound promotes the reaction [Uric Acid results in increased phosphorylation of STAT3 protein] (PMID 33894285)
- the compound inhibits the reaction [Oligomycins results in increased phosphorylation of TBC1D4 protein] (PMID 18063688)
- the compound inhibits the reaction [Carbon Tetrachloride results in increased expression of TGFB1 protein] (PMID 23146695)
- the compound inhibits the reaction [Dimethylnitrosamine results in increased expression of TGFB1 protein] (PMID 14726149)
- the compound inhibits the reaction [Ethanol results in increased expression of TGFB1 protein] (PMID 22446813)
- the compound inhibits the reaction [Carbon Tetrachloride results in increased expression of TNF protein] (PMID 23146695)
- the compound inhibits the reaction [Ethanol results in increased expression of TNF protein] (PMID 22446813)
- the compound inhibits the reaction [Uric Acid results in increased expression of TNF protein] (PMID 37555854)
- the compound inhibits the reaction [Uric Acid results in increased expression of TXNIP protein] (PMID 37555854)

Effects on cell and tissue processes:
- the compound inhibits the reaction [Oxidopamine results in increased apoptotic DNA fragmentation], in PC12 Cells (PMID 9694399)
- [the compound results in increased activity of CASP3 protein] which results in increased apoptotic DNA fragmentation, in Cerebellum, Neurons, Cells, Cultured (PMID 15005753)
- the compound results in increased apoptotic DNA fragmentation, in Cerebellum, Neurons (PMID 7537689)
- the compound results in increased apoptotic DNA fragmentation, in Cerebellum, Neurons, Cells, Cultured (PMID 15005753, 18255150)
- the compound results in increased apoptotic DNA fragmentation, in PC12 Cells (PMID 20300959)
- Lithium inhibits the reaction [[the compound results in increased activity of CASP3 protein] which results in increased apoptotic DNA fragmentation], in Cerebellum, Neurons, Cells, Cultured (PMID 15005753)
- Lithium inhibits the reaction [the compound results in increased apoptotic DNA fragmentation], in Cerebellum, Neurons, Cells, Cultured (PMID 15005753)
- Paclitaxel inhibits the reaction [the compound results in increased apoptotic DNA fragmentation], in Cerebellum, Neurons (PMID 7537689)
- 3,9-bis((ethylthio)methyl)-K-252a inhibits the reaction [the compound results in increased apoptotic process], in Dentate Gyrus, Neurons (PMID 16478524)
- alsterpaullone inhibits the reaction [the compound results in increased apoptotic process], in PC12 Cells (PMID 20300959)
- alvocidib inhibits the reaction [the compound results in increased apoptotic process], in Cerebellum, Neurons (PMID 12941380)
- the compound inhibits the reaction [AGT protein promotes the reaction [Paclitaxel results in increased apoptotic process]], in Myocytes, Cardiac, Cells, Cultured (PMID 17917407)
- the compound inhibits the reaction [AGT protein results in increased apoptotic process], in Myocytes, Cardiac (PMID 17917407)
- the compound inhibits the reaction [Oxidopamine results in increased apoptotic process], in PC12 Cells (PMID 9694399)
- the compound inhibits the reaction [Paclitaxel promotes the reaction [AGT protein results in increased apoptotic process]], in Myocytes, Cardiac, Cells, Cultured (PMID 17917407)
- [the compound results in increased activity of CASP3 protein] which results in increased apoptotic process, in Cerebellum, Neurons, Cells, Cultured (PMID 15005753)
- the compound results in increased apoptotic process, in Cerebellum, Neurons (PMID 12941380, 7537689)
- the compound results in increased apoptotic process, in Cerebellum, Neurons, Cells, Cultured (PMID 15005753, 18255150)
- the compound results in increased apoptotic process, in Dentate Gyrus, Neurons (PMID 16478524)
- the compound results in increased apoptotic process, in PC12 Cells (PMID 20300959)
- Lithium inhibits the reaction [[the compound results in increased activity of CASP3 protein] which results in increased apoptotic process], in Cerebellum, Neurons, Cells, Cultured (PMID 15005753)
- Lithium inhibits the reaction [the compound results in increased apoptotic process], in Cerebellum, Neurons, Cells, Cultured (PMID 15005753)
- N-(4-methoxybenzyl)-N'-(5-nitro-1,3-thiazol-2-yl)urea inhibits the reaction [the compound results in increased apoptotic process], in PC12 Cells (PMID 20300959)
- Paclitaxel inhibits the reaction [the compound results in increased apoptotic process], in Cerebellum, Neurons (PMID 7537689)
- Roscovitine inhibits the reaction [the compound results in increased apoptotic process], in Cerebellum, Neurons (PMID 12941380)
- SB 216763 inhibits the reaction [the compound results in increased apoptotic process], in PC12 Cells (PMID 20300959)
- the compound results in decreased axo-dendritic transport, in Sciatic Nerve, Axons (PMID 86604)
- the compound results in decreased axo-dendritic transport, in Brain (PMID 12676154, 1584340)
- the compound results in decreased axo-dendritic transport, in Optic Nerve (PMID 25614231, 6207722)
- the compound results in decreased axo-dendritic transport (PMID 2453250, 2556505)
- the compound results in decreased axo-dendritic transport, in Trigeminal Ganglion (PMID 6202661)
- the compound results in decreased axo-dendritic transport, in Brain Stem (PMID 7714246)
- the compound results in decreased axo-dendritic transport, in Intestine, Small, Neurons (PMID 8837219)
- the compound results in decreased axo-dendritic transport, in Peripheral Nerves (PMID 9514555)
- the compound results in decreased axo-dendritic transport, in Hypothalamus, Neurons (PMID 16700006)
- the compound results in decreased axo-dendritic transport, in Retina, Ganglia, Cells, Cultured (PMID 21310905)
- the compound results in decreased axo-dendritic transport, in Hypoglossal Nerve (PMID 54262)
- the compound results in decreased axo-dendritic transport, in Superior Colliculi (PMID 25614231)
- the compound affects calcium-mediated signaling, in Cerebellum, Neurons (PMID 7537689)
- the compound results in decreased calcium-mediated signaling, in Myocytes, Cardiac (PMID 11304499)
- the compound results in decreased calcium-mediated signaling, in Mast Cells (PMID 1722415)
- the compound results in decreased cell chemotaxis, in Neutrophils (PMID 314231)
- the compound affects cell cycle, in Liver (PMID 10463579, 10754208, 11173539)
- the compound results in increased cell cycle, in Fibroblasts, Cells, Cultured (PMID 3119359)
- the compound results in increased cell death, in Retina, Ganglia, Cells, Cultured (PMID 21310905)
- the compound inhibits the reaction [[isoquercitrin affects glucose import] which results in increased uptake of Deoxyglucose], in Muscle, Skeletal (PMID 32692981)
- the compound inhibits the reaction [INS1 protein results in increased histamine secretion mediated by immunoglobulin], in Gastric Mucosa (PMID 67049)
- the compound inhibits the reaction [Pentagastrin results in increased histamine secretion mediated by immunoglobulin], in Gastric Mucosa (PMID 67049)
- the compound inhibits the reaction [p-Methoxy-N-methylphenethylamine results in increased histamine secretion mediated by immunoglobulin], in Mast Cells (PMID 1722415)
- the compound inhibits the reaction [Uric Acid results in increased leukocyte migration involved in inflammatory response], in Ankle Joint (PMID 33894285)
- the compound inhibits the reaction [Uric Acid results in increased leukocyte migration involved in inflammatory response], in Joints, Synovial Membrane (PMID 37555854)
- the compound inhibits the reaction [[Uric Acid results in increased lipid oxidation] which results in increased abundance of Malondialdehyde], in Serum (PMID 37555854)
- the compound results in increased membrane lipid catabolic process, in Brain (PMID 17652827, 18980205)
- Quercetin inhibits the reaction [the compound results in increased membrane lipid catabolic process], in Brain (PMID 18980205)
- the compound results in increased neuron death, in Dentate Gyrus, Neurons (PMID 7870303)
- the compound inhibits the reaction [Carrageenan results in increased neutrophil extravasation], in Exudates and Transudates (PMID 7542281)
- the compound inhibits the reaction [[[Aldosterone co-treated with Mifepristone] results in increased abundance of Mineralocorticoids] which results in increased positive regulation of sodium ion transport], in Kidney Tubules, Collecting, Cells, Cultured (PMID 1328298)
- the compound inhibits the reaction [[[Dexamethasone co-treated with Spironolactone] results in increased abundance of Glucocorticoids] which results in increased positive regulation of sodium ion transport], in Kidney Tubules, Collecting, Cells, Cultured (PMID 1328298)
- the compound inhibits the reaction [[Uric Acid results in increased reactive oxygen species metabolic process] which results in increased abundance of Reactive Oxygen Species], in Joints, Synovial Membrane (PMID 37555854)
- the compound results in increased response to oxidative stress, in Brain (PMID 17652827, 18980205)
- the compound inhibits the reaction [Uric Acid results in decreased superoxide dismutase activity], in Serum (PMID 37555854)
- the compound inhibits the reaction [Uric Acid affects walking behavior], in Ankle Joint (PMID 33894285)
- the compound inhibits the reaction [Uric Acid results in increased xanthine oxidase activity], in Serum (PMID 37555854)

Compound: Colchicine (MeSH D003078)
